Cadmium Chloride
Canis lupus familiaris, Comparative Toxicogenomics Database, MeSH D019256

Cadmium Chloride results in decreased expression of protein:
- OCLN (PMID 18418844)
